PRKD3: innate immunity interactions
Curated in InnateDB. Organism: Homo sapiens.

- IKBKG interacts with PRKD3 (physical association). protein array, PMID 20098747